Ethanol (part 12 of 12)
Rattus norvegicus, Comparative Toxicogenomics Database, MeSH D000431

- Ethanol promotes the reaction [Tramadol results in increased protein oxidation], in Serum (PMID 33645892)
- Ethanol results in increased protein oxidation, in Myocytes, Cardiac (PMID 24296114)
- Ethanol results in increased protein oxidation, in Stomach (PMID 18506933)
- Ethanol results in increased protein oxidation, in Hippocampus, Entorhinal Cortex (PMID 25029343)
- Ethanol results in increased protein oxidation, in Serum (PMID 33645892)
- Ethanol results in increased protein oxidation, in Liver (PMID 20020850)
- Plant Extracts inhibits the reaction [Ethanol results in increased protein oxidation], in Myocytes, Cardiac (PMID 24296114)
- Quercetin inhibits the reaction [Ethanol results in increased protein oxidation], in Stomach (PMID 18506933)
- Tramadol promotes the reaction [Ethanol results in increased protein oxidation], in Serum (PMID 33645892)
- [Ethanol results in increased expression of PARP1 protein] which results in increased protein poly-ADP-ribosylation, in Hippocampus, Entorhinal Cortex (PMID 29339456)
- Ethanol results in increased protein poly-ADP-ribosylation, in Hippocampus, Entorhinal Cortex (PMID 29339456)
- N-(oxo-5,6-dihydrophenanthridin-2-yl)-N,N-dimethylacetamide hydrochloride inhibits the reaction [Ethanol results in increased protein poly-ADP-ribosylation], in Hippocampus, Entorhinal Cortex (PMID 29339456)
- 3-(2-hydroxy-4-(1,1-dimethylheptyl)phenyl)-4-(3-hydroxypropyl)cyclohexanol promotes the reaction [Ethanol results in decreased psychomotor behavior] (PMID 30943441)
- Ethanol results in decreased psychomotor behavior (PMID 30943441)
- [Dietary Fats co-treated with Ethanol] results in increased reactive nitrogen species metabolic process, in Hippocampus (PMID 30372842)
- [[Dietary Fats co-treated with Ethanol] results in increased reactive nitrogen species metabolic process] which results in increased abundance of Nitrites, in Hippocampus (PMID 30372842)
- Ethanol results in increased reactive nitrogen species metabolic process, in Hippocampus (PMID 30372842)
- [Ethanol results in increased reactive nitrogen species metabolic process] which results in increased abundance of Nitrites, in Hippocampus (PMID 30372842)
- Melatonin inhibits the reaction [[Dietary Fats co-treated with Ethanol] results in increased reactive nitrogen species metabolic process], in Hippocampus (PMID 30372842)
- Melatonin inhibits the reaction [[[Dietary Fats co-treated with Ethanol] results in increased reactive nitrogen species metabolic process] which results in increased abundance of Nitrites], in Hippocampus (PMID 30372842)
- Melatonin inhibits the reaction [Ethanol results in increased reactive nitrogen species metabolic process], in Hippocampus (PMID 30372842)
- Melatonin inhibits the reaction [[Ethanol results in increased reactive nitrogen species metabolic process] which results in increased abundance of Nitrites], in Hippocampus (PMID 30372842)
- Acetylcysteine inhibits the reaction [Ethanol results in increased reactive oxygen species biosynthetic process], in Liver, Cell Line (PMID 29704510)
- Bilirubin affects the reaction [Ethanol results in increased reactive oxygen species biosynthetic process], in Hepatocytes, Cells, Cultured (PMID 23265624)
- Bilirubin inhibits the reaction [[IL6 protein co-treated with TNF protein] promotes the reaction [Ethanol results in increased reactive oxygen species biosynthetic process]], in Hepatocytes, Cells, Cultured (PMID 23265624)
- Ethanol promotes the reaction [Diethylhexyl Phthalate results in increased reactive oxygen species biosynthetic process], in Pancreas, Cell Line (PMID 28115068)
- Ethanol results in increased reactive oxygen species biosynthetic process, in Hepatocytes, Cells, Cultured (PMID 23265624)
- Ethanol results in increased reactive oxygen species biosynthetic process, in Stomach, Mitochondria (PMID 22257724)
- Ethanol results in increased reactive oxygen species biosynthetic process, in Liver, Cell Line (PMID 29704510)
- [IL6 protein co-treated with TNF protein] promotes the reaction [Ethanol results in increased reactive oxygen species biosynthetic process], in Hepatocytes, Cells, Cultured (PMID 23265624)
- [Quercetin co-treated with Polylactic Acid-Polyglycolic Acid Copolymer] inhibits the reaction [Ethanol results in increased reactive oxygen species biosynthetic process], in Stomach, Mitochondria (PMID 22257724)
- Quercetin inhibits the reaction [Ethanol results in increased reactive oxygen species biosynthetic process], in Hepatocytes, Cells, Cultured (PMID 23265624)
- STIM1 protein affects the reaction [Ethanol results in increased reactive oxygen species biosynthetic process], in Liver, Cell Line (PMID 29704510)
- zinc protoporphyrin inhibits the reaction [Quercetin inhibits the reaction [Ethanol results in increased reactive oxygen species biosynthetic process]], in Hepatocytes, Cells, Cultured (PMID 23265624)
- Ethanol inhibits the reaction [Clonidine results in decreased regulation of blood pressure], in Cardiovascular System (PMID 7995640)
- Ethanol affects regulation of chondrocyte differentiation, in Bone Marrow, Mesenchymal Stem Cells (PMID 29617878)
- 2,6-difluoro-N-(1-(4-hydroxy-2-(trifluoromethyl)benzyl)-1H-pyrazol-3-yl)benzamide inhibits the reaction [Ethanol affects regulation of cytosolic calcium ion concentration], in Liver, Cell Line (PMID 26033013)
- 2-aminoethyl diphenylborinate inhibits the reaction [Ethanol affects regulation of cytosolic calcium ion concentration], in Liver, Cell Line (PMID 26033013)
- corosolic acid inhibits the reaction [Ethanol affects regulation of cytosolic calcium ion concentration], in Liver, Cell Line (PMID 26033013)
- Ethanol affects regulation of cytosolic calcium ion concentration, in Liver, Cell Line (PMID 26033013)
- Lanthanoid Series Elements inhibits the reaction [Ethanol affects regulation of cytosolic calcium ion concentration], in Liver, Cell Line (PMID 26033013)
- ORAI1 protein affects the reaction [Ethanol affects regulation of cytosolic calcium ion concentration], in Liver, Cell Line (PMID 26033013)
- STIM1 protein affects the reaction [Ethanol affects regulation of cytosolic calcium ion concentration], in Liver, Cell Line (PMID 26033013)
- 2,6-difluoro-N-(1-(4-hydroxy-2-(trifluoromethyl)benzyl)-1H-pyrazol-3-yl)benzamide inhibits the reaction [Ethanol affects regulation of mitochondrial membrane potential], in Liver, Cell Line (PMID 26033013)
- 2-aminoethyl diphenylborinate inhibits the reaction [Ethanol affects regulation of mitochondrial membrane potential], in Liver, Cell Line (PMID 26033013)
- corosolic acid inhibits the reaction [Ethanol affects regulation of mitochondrial membrane potential], in Liver, Cell Line (PMID 26033013)
- Ethanol affects regulation of mitochondrial membrane potential, in Liver, Cell Line (PMID 26033013, 29704510)
- Ethanol affects regulation of mitochondrial membrane potential, in Stomach, Mitochondria (PMID 22257724)
- Ethanol promotes the reaction [Diethylhexyl Phthalate affects regulation of mitochondrial membrane potential], in Pancreas, Cell Line (PMID 28115068)
- Lanthanoid Series Elements inhibits the reaction [Ethanol affects regulation of mitochondrial membrane potential], in Liver, Cell Line (PMID 26033013)
- ORAI1 protein affects the reaction [Ethanol affects regulation of mitochondrial membrane potential], in Liver, Cell Line (PMID 26033013)
- [Quercetin co-treated with Polylactic Acid-Polyglycolic Acid Copolymer] inhibits the reaction [Ethanol affects regulation of mitochondrial membrane potential], in Stomach, Mitochondria (PMID 22257724)
- STIM1 protein affects the reaction [Ethanol affects regulation of mitochondrial membrane potential], in Liver, Cell Line (PMID 26033013, 29704510)
- Ethanol affects regulation of protein heterodimerization activity, in Corpus Striatum (PMID 29205397)
- Ethanol affects regulation of protein heterodimerization activity, in Nucleus Accumbens (PMID 29205397)
- [Ethanol affects regulation of protein heterodimerization activity] inhibits the reaction [DRD2 protein binds to SIGMAR1 protein], in Corpus Striatum (PMID 29205397)
- [Ethanol affects regulation of protein heterodimerization activity] promotes the reaction [DRD2 protein binds to ADORA2A protein], in Corpus Striatum (PMID 29205397)
- [Ethanol affects regulation of protein heterodimerization activity] promotes the reaction [DRD2 protein binds to ADORA2A protein], in Nucleus Accumbens (PMID 29205397)
- Ethanol results in decreased renal filtration, in Kidney (PMID 29548890)
- [Ethanol results in decreased renal filtration] which results in increased abundance of Creatinine, in Serum (PMID 29548890)
- Ethanol affects response to nutrient, in Embryo, Mammalian (PMID 26185205)
- Acetylcysteine inhibits the reaction [Ethanol results in increased response to oxidative stress], in Liver (PMID 12508366)
- Ethanol affects response to oxidative stress, in Embryonic Structures (PMID 24646710)
- Ethanol results in increased response to oxidative stress, in Liver (PMID 11747978, 12508366)
- Ethanol results in increased response to oxidative stress, in Cerebral Cortex, Neurons, Cells, Cultured (PMID 14598302)
- [Nicotine co-treated with Ethanol] results in increased response to oxidative stress, in Liver (PMID 11747978)
- Ethanol results in increased response to stress, in Body Regions (PMID 32497709)
- [Ethanol results in increased response to stress] which results in decreased expression of BAX mRNA, in Hippocampus (PMID 32497709)
- [Ethanol results in increased response to stress] which results in decreased expression of BCL2 mRNA, in Hippocampus (PMID 32497709)
- [Ethanol results in increased response to stress] which results in decreased expression of BDNF protein, in Serum (PMID 32497709)
- [Ethanol results in increased response to stress] which results in decreased expression of CASP3 mRNA, in Hippocampus (PMID 32497709)
- [Ethanol results in increased response to stress] which results in decreased expression of GRIN1 mRNA, in Hippocampus (PMID 32497709)
- [Ethanol results in increased response to stress] which results in decreased expression of GRIN2A mRNA, in Hippocampus (PMID 32497709)
- [Ethanol results in increased response to stress] which results in decreased expression of GRIN2B mRNA, in Hippocampus (PMID 32497709)
- [Ethanol results in increased response to stress] which results in decreased expression of NR3C1 mRNA, in Hippocampus (PMID 32497709)
- Ethanol affects retinoid metabolic process, in Embryonic Structures (PMID 24646710)
- cyclohexyl carbamic acid 3'-carbamoylbiphenyl-3-yl ester affects the reaction [Ethanol affects short-term memory] (PMID 30098312)
- Ethanol affects short-term memory (PMID 30098312)
- Ethanol affects skeletal system development, in Skeleton (PMID 36174738)
- Ascorbic Acid inhibits the reaction [Ethanol results in decreased spermatogenesis], in Testis (PMID 25637669)
- Ascorbic Acid inhibits the reaction [Ethanol results in decreased spermatogenesis], in Epididymis (PMID 25637669)
- Ethanol results in decreased spermatogenesis, in Testis (PMID 25637669)
- Ethanol results in decreased spermatogenesis, in Epididymis (PMID 25637669)
- Ethanol results in decreased stem cell proliferation, in Embryo, Mammalian, Telencephalon, Ependymoglial Cells (PMID 16770775)
- Ethanol affects steroid metabolic process, in Adrenal Glands (PMID 34454011)
- Ethanol affects steroid metabolic process, in Serum (PMID 34454011, 38341112)
- [Ethanol affects steroid metabolic process] which affects the abundance of Corticosterone, in Serum (PMID 34454011)
- [Ethanol affects steroid metabolic process] which results in decreased abundance of Corticosterone, in Adrenal Glands (PMID 34454011)
- [Ethanol affects steroid metabolic process] which results in increased abundance of Glycocholic Acid, in Serum (PMID 38341112)
- [Ethanol affects steroid metabolic process] which results in increased abundance of Taurochenodeoxycholic Acid, in Serum (PMID 38341112)
- [Ethanol affects steroid metabolic process] which results in increased abundance of Taurocholic Acid, in Serum (PMID 38341112)
- wuji wan formula inhibits the reaction [[Ethanol affects steroid metabolic process] which results in increased abundance of Glycocholic Acid], in Serum (PMID 38341112)
- wuji wan formula inhibits the reaction [[Ethanol affects steroid metabolic process] which results in increased abundance of Taurochenodeoxycholic Acid], in Serum (PMID 38341112)
- wuji wan formula inhibits the reaction [[Ethanol affects steroid metabolic process] which results in increased abundance of Taurocholic Acid], in Serum (PMID 38341112)
- Ethanol results in decreased succinate dehydrogenase (ubiquinone) activity, in Stomach, Mitochondria (PMID 22257724)
- [Quercetin co-treated with Polylactic Acid-Polyglycolic Acid Copolymer] inhibits the reaction [Ethanol results in decreased succinate dehydrogenase (ubiquinone) activity], in Stomach, Mitochondria (PMID 22257724)
- Ethanol promotes the reaction [Tetradecanoylphorbol Acetate results in increased superoxide anion generation], in Lymphocytes (PMID 17351912)
- Ethanol results in increased superoxide anion generation, in Liver (PMID 23544086)
- ethyl pyruvate inhibits the reaction [Ethanol promotes the reaction [Tetradecanoylphorbol Acetate results in increased superoxide anion generation]], in Lymphocytes (PMID 17351912)
- ursodoxicoltaurine inhibits the reaction [Ethanol results in increased superoxide anion generation], in Liver (PMID 23544086)
- [2,4-dichlorophenoxyacetic acid isooctyl ester results in increased abundance of 2,4-Dichlorophenoxyacetic Acid] promotes the reaction [Ethanol results in decreased superoxide dismutase activity], in Erythrocytes (PMID 36085217)
- [2,4-dichlorophenoxyacetic acid isooctyl ester results in increased abundance of 2,4-Dichlorophenoxyacetic Acid] promotes the reaction [Ethanol results in decreased superoxide dismutase activity], in Liver (PMID 36085217)
- [2,4-dichlorophenoxyacetic acid isooctyl ester results in increased abundance of 2,4-Dichlorophenoxyacetic Acid] promotes the reaction [Ethanol results in decreased superoxide dismutase activity], in Kidney (PMID 36085217)
- [2,4-dichlorophenoxyacetic acid isooctyl ester results in increased abundance of 2,4-Dichlorophenoxyacetic Acid] promotes the reaction [Ethanol results in decreased superoxide dismutase activity], in Heart (PMID 36085217)
- [2,4-dichlorophenoxyacetic acid isooctyl ester results in increased abundance of 2,4-Dichlorophenoxyacetic Acid] promotes the reaction [Ethanol results in decreased superoxide dismutase activity], in Brain (PMID 36085217)
- [2,4-dichlorophenoxyacetic acid isooctyl ester results in increased abundance of 2,4-Dichlorophenoxyacetic Acid] promotes the reaction [Ethanol results in decreased superoxide dismutase activity], in Lung (PMID 36085217)
- [2,4-dichlorophenoxyacetic acid isooctyl ester results in increased abundance of 2,4-Dichlorophenoxyacetic Acid] promotes the reaction [Ethanol results in decreased superoxide dismutase activity], in Testis (PMID 36085217)
- acetovanillone inhibits the reaction [Ethanol results in decreased superoxide dismutase activity], in Stomach (PMID 26522475)
- Artesunate inhibits the reaction [Ethanol results in decreased superoxide dismutase activity], in Stomach (PMID 27474069)
- beta-patchoulene analog inhibits the reaction [Ethanol results in decreased superoxide dismutase activity], in Stomach (PMID 29339218)
- Bilirubin affects the reaction [Ethanol results in decreased superoxide dismutase activity], in Hepatocytes, Cells, Cultured (PMID 23265624)
- Bilirubin inhibits the reaction [[IL6 protein co-treated with TNF protein] promotes the reaction [Ethanol results in decreased superoxide dismutase activity]], in Hepatocytes, Cells, Cultured (PMID 23265624)
- chebulagic acid inhibits the reaction [Ethanol results in decreased superoxide dismutase activity], in Stomach (PMID 28963034)
- crocin inhibits the reaction [Ethanol results in decreased superoxide dismutase activity], in Stomach, Mucous Membrane (PMID 25637687)
- epigallocatechin gallate inhibits the reaction [Ethanol results in decreased superoxide dismutase activity], in Liver (PMID 20020850)
- Ethanol promotes the reaction [[2,4-dichlorophenoxyacetic acid isooctyl ester results in increased abundance of 2,4-Dichlorophenoxyacetic Acid] which results in decreased superoxide dismutase activity], in Erythrocytes (PMID 36085217)
- Ethanol promotes the reaction [[2,4-dichlorophenoxyacetic acid isooctyl ester results in increased abundance of 2,4-Dichlorophenoxyacetic Acid] which results in decreased superoxide dismutase activity], in Liver (PMID 36085217)
- Ethanol promotes the reaction [[2,4-dichlorophenoxyacetic acid isooctyl ester results in increased abundance of 2,4-Dichlorophenoxyacetic Acid] which results in decreased superoxide dismutase activity], in Kidney (PMID 36085217)
- Ethanol promotes the reaction [[2,4-dichlorophenoxyacetic acid isooctyl ester results in increased abundance of 2,4-Dichlorophenoxyacetic Acid] which results in decreased superoxide dismutase activity], in Heart (PMID 36085217)
- Ethanol promotes the reaction [[2,4-dichlorophenoxyacetic acid isooctyl ester results in increased abundance of 2,4-Dichlorophenoxyacetic Acid] which results in decreased superoxide dismutase activity], in Brain (PMID 36085217)
- Ethanol promotes the reaction [[2,4-dichlorophenoxyacetic acid isooctyl ester results in increased abundance of 2,4-Dichlorophenoxyacetic Acid] which results in decreased superoxide dismutase activity], in Testis (PMID 36085217)
- Ethanol promotes the reaction [Diethylhexyl Phthalate results in decreased superoxide dismutase activity], in Pancreas, Cell Line (PMID 28115068)
- Ethanol promotes the reaction [[manganese chloride results in increased abundance of Manganese] which results in decreased superoxide dismutase activity], in Hippocampus (PMID 30844427)
- Ethanol promotes the reaction [[manganese chloride results in increased abundance of Manganese] which results in decreased superoxide dismutase activity], in Cerebellar Cortex, Subcellular Fractions (PMID 33314588)
- Ethanol results in decreased superoxide dismutase activity, in Liver (PMID 20020850, 25111957, 35156864)
- Ethanol results in decreased superoxide dismutase activity, in Stomach, Mucous Membrane (PMID 25637687)
- Ethanol results in decreased superoxide dismutase activity, in Stomach (PMID 26522475, 27474069, 28456544)
- Ethanol results in decreased superoxide dismutase activity, in Hepatocytes, Cells, Cultured (PMID 23265624, 23994557)
- Ethanol results in decreased superoxide dismutase activity, in Hippocampus (PMID 30844427)
- Ethanol results in decreased superoxide dismutase activity, in Cerebellar Cortex, Subcellular Fractions (PMID 33314588)
- Ethanol results in decreased superoxide dismutase activity, in Erythrocytes (PMID 36085217)
- Ethanol results in decreased superoxide dismutase activity, in Kidney (PMID 36085217)
- Ethanol results in decreased superoxide dismutase activity, in Heart (PMID 36085217)
- Ethanol results in decreased superoxide dismutase activity, in Brain (PMID 36085217)
- Ethanol results in decreased superoxide dismutase activity, in Lung (PMID 36085217)
- Ethanol results in increased superoxide dismutase activity, in Gastric Mucosa (PMID 9528125)
- Famotidine inhibits the reaction [Ethanol results in decreased superoxide dismutase activity], in Stomach (PMID 27474069)
- gamma-Aminobutyric Acid inhibits the reaction [Ethanol results in decreased superoxide dismutase activity], in Stomach (PMID 28456544)
- Hemin inhibits the reaction [Ethanol results in decreased superoxide dismutase activity], in Hepatocytes, Cells, Cultured (PMID 23265624)
- [IL6 protein co-treated with TNF protein] promotes the reaction [Ethanol results in decreased superoxide dismutase activity], in Hepatocytes, Cells, Cultured (PMID 23265624)
- Lansoprazole inhibits the reaction [Ethanol results in decreased superoxide dismutase activity], in Stomach (PMID 29339218)
- [manganese chloride results in increased abundance of Manganese] promotes the reaction [Ethanol results in decreased superoxide dismutase activity], in Hippocampus (PMID 30844427)
- myricetin inhibits the reaction [Ethanol results in decreased superoxide dismutase activity], in Liver (PMID 35156864)
- Oleanolic Acid inhibits the reaction [Ethanol results in decreased superoxide dismutase activity], in Liver (PMID 25111957)
- Omeprazole inhibits the reaction [Ethanol results in decreased superoxide dismutase activity], in Stomach, Mucous Membrane (PMID 25637687)
- Quercetin inhibits the reaction [Ethanol results in decreased superoxide dismutase activity], in Hepatocytes, Cells, Cultured (PMID 23265624, 23994557)
- SB 203580 inhibits the reaction [tricarbonyldichlororuthenium (II) dimer inhibits the reaction [Ethanol results in decreased superoxide dismutase activity]], in Hepatocytes, Cells, Cultured (PMID 23994557)
- tricarbonyldichlororuthenium (II) dimer inhibits the reaction [Ethanol results in decreased superoxide dismutase activity], in Hepatocytes, Cells, Cultured (PMID 23994557)
- 3-(3,4-dimethoxyphenyl)propenoic acid inhibits the reaction [Ethanol results in increased triglyceride biosynthetic process], in Liver (PMID 29940154)
- 3-(3,4-dimethoxyphenyl)propenoic acid inhibits the reaction [Ethanol results in increased triglyceride biosynthetic process], in Serum (PMID 29940154)
- Ethanol results in increased triglyceride biosynthetic process, in Adipose Tissue, White (PMID 26115886)
- Ethanol results in increased triglyceride biosynthetic process, in Liver (PMID 26115886, 27989594, 28442378)
- Ethanol results in increased triglyceride biosynthetic process, in Serum (PMID 26115886, 27989594, 29940154)
- Ethanol results in increased triglyceride biosynthetic process, in Kidney (PMID 28442378)
- Ethanol results in increased triglyceride biosynthetic process, in Plasma (PMID 28442378)
- salvianolic acid B inhibits the reaction [Ethanol results in increased triglyceride biosynthetic process], in Serum (PMID 27989594)
- salvianolic acid B inhibits the reaction [Ethanol results in increased triglyceride biosynthetic process], in Liver (PMID 27989594)
- Scopoletin inhibits the reaction [Ethanol results in increased triglyceride biosynthetic process], in Adipose Tissue, White (PMID 26115886)
- Scopoletin inhibits the reaction [Ethanol results in increased triglyceride biosynthetic process], in Liver (PMID 26115886)
- Scopoletin inhibits the reaction [Ethanol results in increased triglyceride biosynthetic process], in Serum (PMID 26115886)
- zingerone inhibits the reaction [Ethanol results in increased triglyceride biosynthetic process], in Liver (PMID 28442378)
- zingerone inhibits the reaction [Ethanol results in increased triglyceride biosynthetic process], in Kidney (PMID 28442378)
- zingerone inhibits the reaction [Ethanol results in increased triglyceride biosynthetic process], in Plasma (PMID 28442378)
- [Dietary Fats co-treated with Ethanol] results in decreased triglyceride homeostasis, in Serum (PMID 30372842)
- [[Dietary Fats co-treated with Ethanol] results in decreased triglyceride homeostasis] which results in increased abundance of Triglycerides, in Serum (PMID 30372842)
- Ethanol results in decreased triglyceride homeostasis, in Serum (PMID 30372842)
- Ethanol results in decreased triglyceride homeostasis, in Plasma (PMID 27795452)
- Ethanol results in decreased triglyceride homeostasis, in Liver (PMID 27795452)
- [Ethanol results in decreased triglyceride homeostasis] which results in increased abundance of Triglycerides, in Serum (PMID 30372842)
- [Ethanol results in decreased triglyceride homeostasis] which results in increased abundance of Triglycerides, in Plasma (PMID 27795452)
- [Ethanol results in decreased triglyceride homeostasis] which results in increased abundance of Triglycerides, in Liver (PMID 27795452)
- Melatonin inhibits the reaction [[Dietary Fats co-treated with Ethanol] results in decreased triglyceride homeostasis], in Serum (PMID 30372842)
- Melatonin inhibits the reaction [[[Dietary Fats co-treated with Ethanol] results in decreased triglyceride homeostasis] which results in increased abundance of Triglycerides], in Serum (PMID 30372842)
- Plant Extracts inhibits the reaction [Ethanol results in decreased triglyceride homeostasis], in Plasma (PMID 27795452)
- Plant Extracts inhibits the reaction [Ethanol results in decreased triglyceride homeostasis], in Liver (PMID 27795452)
- Plant Extracts inhibits the reaction [[Ethanol results in decreased triglyceride homeostasis] which results in increased abundance of Triglycerides], in Plasma (PMID 27795452)
- Plant Extracts inhibits the reaction [[Ethanol results in decreased triglyceride homeostasis] which results in increased abundance of Triglycerides], in Liver (PMID 27795452)
- Silymarin inhibits the reaction [Ethanol results in decreased triglyceride homeostasis], in Plasma (PMID 27795452)
- Silymarin inhibits the reaction [Ethanol results in decreased triglyceride homeostasis], in Liver (PMID 27795452)
- Silymarin inhibits the reaction [[Ethanol results in decreased triglyceride homeostasis] which results in increased abundance of Triglycerides], in Plasma (PMID 27795452)
- Silymarin inhibits the reaction [[Ethanol results in decreased triglyceride homeostasis] which results in increased abundance of Triglycerides], in Liver (PMID 27795452)
- Ethanol affects triglyceride metabolic process, in Serum (PMID 33645892, 35156864)
- Ethanol affects triglyceride metabolic process, in Fetus, Serum (PMID 32535229, 34470993)
- [Ethanol affects triglyceride metabolic process] which results in decreased abundance of Triglycerides, in Fetus, Serum (PMID 32535229, 34470993)
- [Ethanol affects triglyceride metabolic process] which results in increased abundance of Triglycerides, in Serum (PMID 33645892, 35156864)
- myricetin inhibits the reaction [[Ethanol affects triglyceride metabolic process] which results in increased abundance of Triglycerides], in Serum (PMID 35156864)
- Tramadol promotes the reaction [[Ethanol affects triglyceride metabolic process] which results in increased abundance of Triglycerides], in Serum (PMID 33645892)
- [Ethanol affects unsaturated fatty acid biosynthetic process] which results in decreased abundance of Docosahexaenoic Acids, in Hippocampus, Entorhinal Cortex (PMID 25029343)
- Ethanol results in increased vacuole organization, in Fetus, Hepatocytes, Intracellular Space, Vacuoles (PMID 34470993)
- Ethanol results in increased vacuole organization, in Fetus, Liver, Parenchymal Tissue, Vacuoles (PMID 34470993)
- Ethanol results in decreased very-low-density lipoprotein particle clearance, in Plasma (PMID 28442378)
- zingerone inhibits the reaction [Ethanol results in decreased very-low-density lipoprotein particle clearance], in Plasma (PMID 28442378)
- Ethanol promotes the reaction [[manganese chloride results in increased abundance of Manganese] which results in decreased visual learning] (PMID 30844427)
- epigallocatechin gallate inhibits the reaction [[Ethanol affects vitamin E metabolic process] which results in decreased abundance of alpha-Tocopherol], in Liver (PMID 20020850)
- epigallocatechin gallate inhibits the reaction [[Ethanol affects vitamin E metabolic process] which results in decreased abundance of alpha-Tocopherol], in Plasma (PMID 20020850)
- Ethanol affects vitamin E metabolic process, in Liver (PMID 20020850)
- Ethanol affects vitamin E metabolic process, in Plasma (PMID 20020850)
- [Ethanol affects vitamin E metabolic process] which results in decreased abundance of alpha-Tocopherol, in Liver (PMID 20020850)
- [Ethanol affects vitamin E metabolic process] which results in decreased abundance of alpha-Tocopherol, in Plasma (PMID 20020850)
- Ethanol results in increased xenobiotic catabolic process, in Liver, Microsomes (PMID 9817083)
- [Ethanol results in increased xenobiotic catabolic process] which results in increased metabolism of nonylphenol, in Liver, Microsomes (PMID 9817083)
